Organism: Salmonella heidelberg (strain SL476)

Member: GTP 3',8-cyclase, gene moaA (SeHA_C0928), UniProt B4TC55, EC 4.1.99.22
  GTP + AH2 + S-adenosyl-L-methionine = (8S)-3',8-cyclo-7,8-dihydroguanosine 5'-triphosphate + 5'-deoxyadenosine + L-methionine + A + H(+) [RHEA:49576]
  Cofactors: [4Fe-4S] cluster
  Function: Catalyzes the cyclization of GTP to (8S)-3',8-cyclo-7,8-dihydroguanosine 5'-triphosphate.
  Evidence for the pathway: by sequence model
Member: Cyclic pyranopterin monophosphate synthase, gene moaC (SeHA_C0930), UniProt B4TC57, EC 4.6.1.17
  (8S)-3',8-cyclo-7,8-dihydroguanosine 5'-triphosphate = cyclic pyranopterin phosphate + diphosphate [RHEA:49580]
  Evidence for the pathway: by sequence model

Pathway: molybdopterin biosynthesis (cofactor biosynthesis) in Salmonella heidelberg (strain SL476).
